Reaction: H+ + NADPH + Cyclohexanone <-> NADP+ + Cyclohexanol (SABIO-RK)
MetaNetX Reaction: MNXR133561

Bos taurus: prostaglandin-F synthase (EC 1.1.1.188), AKR1C3 (P52897). Source: Purification and characterization of prostaglandin F synthase from bovine liver (PMID 1605628).
  NADPH + Cyclohexanone + H+ => Cyclohexanol + NADP+; tissue liver; rate law Michaelis-Menten; pH 6.5, 37 °C; Km(Cyclohexanone) 5.3e-05 M, concentration(NADPH) 0.0005 M, concentration(Cyclohexanone) 0 to 0.0005 M, Vmax 2.65e-06 mol s^-1 g^-1
Mus musculus: carbonyl reductase (NADPH) (EC 1.1.1.184).
  Cyclohexanone + H+ + NADPH => NADP+ + Cyclohexanol; rate law Michaelis-Menten; pH 7, 25 °C; Vmax 4.6e-05 katal g^-1, Km(Cyclohexanone) 9e-06 M, Vmax/Km(Cyclohexanone) 5.05 katal M^-1 g^-1, concentration(NADPH) 0.0001 M
  NADP+ + Cyclohexanol => Cyclohexanone + NADPH + H+; rate law Michaelis-Menten; pH 7, 25 °C; concentration(NADP+) 0.00025 M, Vmax/Km(Cyclohexanol) 0.01017 katal M^-1 g^-1, Km(Cyclohexanol) 0.00049 M, Vmax 5e-06 katal g^-1
Oryctolagus cuniculus: carbonyl reductase (NADPH) (EC 1.1.1.184).
  NADPH + H+ + Cyclohexanone => NADP+ + Cyclohexanol; pH 5, 25 °C; Km(Cyclohexanone) 3.4e-05 M, concentration(NADPH) 8e-05 M, concentration(Cyclohexanone) 0 to 0.001 M
  NADPH + H+ + Cyclohexanone => NADP+ + Cyclohexanol; pH 5.4, 25 °C; concentration(Cyclohexanone) 0 to 0.001 M, Km(Cyclohexanone) 0.0016 M, concentration(NADPH) 8e-05 M
  Cyclohexanone + NADPH + H+ => NADP+ + Cyclohexanol; pH 6, 25 °C; concentration(NADPH) 8e-05 M, Km(Cyclohexanone) 0.0022 M, concentration(Cyclohexanone) 0 to 0.001 M
  Cyclohexanol + NADP+ => H+ + Cyclohexanone + NADPH; rate law Michaelis-Menten; pH 10, 25 °C; Km(Cyclohexanol) 0.0002 M, concentration(Cyclohexanol) 0 to 0.001 M, concentration(NADP+) 0.00016 M, Vmax 3.767e-05 mol s^-1 g^-1
Sus scrofa: alcohol dehydrogenase (NADP+) (EC 1.1.1.2).
  Cyclohexanol + NADP+ => H+ + Cyclohexanone + NADPH; rate law Michaelis-Menten; pH 8.5, 25 °C; concentration(NADP+) 0.001 M, concentration(Cyclohexanol) 0 to 0.02 M, Km(Cyclohexanol) 0.003 to 0.005 M
Sus scrofa: alcohol dehydrogenase (NADP+) (EC 1.1.1.2), AKR1A1 (P50578). Source: Investigation of the arylnitroso reductase activity of pig liver aldehyde reductase (PMID 3527154).
  NADP+ + Cyclohexanol => Cyclohexanone + H+ + NADPH; tissue liver; rate law Michaelis-Menten; pH 8.5, 25 °C; concentration(NADP+) 0 to 0.001 M, Km(NADP+) 0.0001 to 0.00015 M, concentration(Cyclohexanol) 0.02 M